(4S,8R)-2,13,16,20-tetrahydroxy-7,9-dioxapentacyclo[10.8.0.0(3,10).0(4,8).0(14,19)]icosa-1(12),2,5,10,13,16,19-heptaen-18-one (cpd38964) in ModelSEED biochemistry

formula C18H11O7, charge -1; SMILES [O-]c1c2c(O)cc(O)cc2c(O)c2cc3c(c(O)c12)[C@@H]1C=CO[C@@H]1O3; InChIKey NVHYKKMRWUCOQJ-ULCDLSAGSA-M

Synonyms: (4S,8R)-2,13,16,20-tetrahydroxy-7,9-dioxapentacyclo[10.8.0.03,10.04,8.04,19]icosa-1(12),2,5,10,13,16,19-heptaen-18-one

MetaCyc CPD-23463; ChEBI 150859

Formed in:
- H+ + anthra[2,3-b]furo[3,2-d]furan-5,10-dione, 3a,12a-dihydro-4,6,8-trihydroxy-, (3aS-cis)- + Donor-H2 <=> Acceptor + (4S,8R)-2,13,16,20-tetrahydroxy-7,9-dioxapentacyclo[10.8.0.0(3,10).0(4,8).0(14,19)]icosa-1(12),2,5,10,13,16,19-heptaen-18-one (rxn58447)
Consumed in:
- NADPH + 2 H+ + (4S,8R)-2,13,16,20-tetrahydroxy-7,9-dioxapentacyclo[10.8.0.0(3,10).0(4,8).0(14,19)]icosa-1(12),2,5,10,13,16,19-heptaen-18-one <=> NADP + (4S,8R,16R)-2,13,16,20-tetrahydroxy-7,9-dioxapentacyclo[10.8.0.0(3,10).0(4,8).0(14,19)]icosa-1(12),2,5,10,13,19-hexaen-18-one (rxn55651)